Organism: Syntrophus aciditrophicus (strain SB)

Sub-pathway: L-arginine from L-ornithine and carbamoyl phosphate
Step 1 of 3: Ornithine carbamoyltransferase, gene argF (SYNAS_14280), UniProt Q2LT98, EC 2.1.3.3
  carbamoyl phosphate + L-ornithine = L-citrulline + phosphate + H(+) [RHEA:19513]
  Location: Cytoplasm
  Evidence for the pathway: by sequence model
Step 2 of 3: Argininosuccinate synthase, gene argG (SYNAS_14290), UniProt Q2LT97, EC 6.3.4.5
  L-citrulline + L-aspartate + ATP = 2-(N(omega)-L-arginino)succinate + AMP + diphosphate + H(+) [RHEA:10932]
  Location: Cytoplasm
  Evidence for the pathway: by sequence model
Step 3 of 3: Argininosuccinate lyase, gene argH (SYNAS_14300), UniProt Q2LT96, EC 4.3.2.1
  2-(N(omega)-L-arginino)succinate = fumarate + L-arginine [RHEA:24020]
  Location: Cytoplasm
  Evidence for the pathway: by sequence model

Sub-pathway: N(2)-acetyl-L-ornithine from L-glutamate
Step 2 of 4: Acetylglutamate kinase, gene argB (SYNAS_14260), UniProt Q2LT95, EC 2.7.2.8
  N-acetyl-L-glutamate + ATP = N-acetyl-L-glutamyl 5-phosphate + ADP [RHEA:14629]
  Location: Cytoplasm
  Evidence for the pathway: by sequence model

Pathway: L-arginine biosynthesis (amino-acid biosynthesis) in Syntrophus aciditrophicus (strain SB).
